Organism: Clostridium botulinum A str. ATCC 3502
Source: RegPrecise 3
Regulator type: RNA regulatory element
Size: 2 genes in 1 operons
Method: comparative genomics reconstruction; positions are relative to the first gene's start codon

Regulated operons:
- CBO3165-valS. Element: AAATAAAGCTTTGAA... at -298 (score 109.7). Genes: CBO3165: Acetyltransferase (GNAT) family protein; valS (CBO3164): Valyl-tRNA synthetase (EC 6.1.1.9).

Regulon: T-box(Val) regulon
Biological process: Amino acid metabolism
Effector: Val-tRNA
Regulator family: RF00230
Regulog: T-box(Val) - Clostridiaceae
